Pathway figure: Advances in the Study of the Ubiquitin-Editing Enzyme A20
Paper: Advances in the Study of the Ubiquitin-Editing Enzyme A20. Wenya Bai, et al. Front Pharmacol. 2022;13:845262. PMC9110840, F1
Candidate Homo sapiens genes, from OCR of the figure and alias matching: IL1B, MYD88, TRAF6, TAX1BP1, ZNF7, TRADD, TRAF2, TRAF5, TNF
Candidate Mus musculus genes, from OCR of the figure and alias matching: Myd88, Traf6, Tax1bp1, Tradd, Traf2, Traf5, Tnf

Caption: (A) In response to IL-1β and/or LPS stimulation, A20 expression is induced and inhibit the NF-κB signaling in a negative feedback loop. ① A20 directly target the E3 ligase TRAF6 by disassembling the K63-Linked polyubiquitin chains of TRAF6 via its OTU domain; ② A20 disrupt the interactions between TRAF6 and its E2 enzymes Ubc13 and UbcH5 cooperating with the ubiquitin-binding adaptor molecule TAX1BP1 in the first step; ③ then at later times A20 conjugate K48-Linked polyubiquitin chains on Ubc13 and/or UbcH5c via its ZnF4 domain to trigger their proteasomal degradation. (B) In response to TNF stimulation, A20 is reported to inhibit the NF-κB signaling by the following mechanisms: ① A20 hydrolyze the K63-Linked polyubiquitin chains of RIPK1 via its OTU domain to supress the downstream activation of IKK complex, as well as the NF-κB signaling; ② A20 conjugate K48-Linked polyubiquitin chains on RIPK1 via its ZnF4 domain to trigger its proteasomal degradation; ③ A20 bind to the M1-Linked polyubiquitin chains of RIPK1 and/or NF-κB essential modulator (NEMO) through its ZnF7 structural domain, to stabilize the M1-Linked polyubiquitin chains and protect them from proteasomal degradation, thus affecting the activation of the IKK complex in a non-catalytic pathway; ④ A20 bind to the K63-Linked polyubiquitin chains of RIPK1 through the ZnF4 domain, which is largely dispensable for restricting NF-κB signaling.
